RNF187: innate immunity interactions
Curated in InnateDB. Organism: Homo sapiens.

- ZNF562 interacts with RNF187 (physical association). anti tag coimmunoprecipitation, epithelial cell, embryonic kidney cell line, PMID 26186194